Cytoplasmic steps of the peptidoglycan biosynthetic pathway
Pyridodiazepine Amines Are Selective Therapeutic Agents for Helicobacter pylori by Suppressing Growth through Inhibition of Glutamate Racemase but Are Predicted To Require Continuous Elevated Levels in Plasma To Achieve Clinical Efficacy. Boudewijn L. M. de Jonge, et al. Antimicrob Agents Chemother. 2015 Apr;59(4):2337-2342. PMC4356811, F1

Cytoplasmic steps of the peptidoglycan biosynthetic pathway. Amino acids are sequentially added to UDP-N-acetyl muramic acid (UDP-Mur) using MurC to MurF to form the UDP-MurNac-pentapeptide, the final cytoplasmic peptidoglycan precursor (). MurI provides d-glutamate. The inhibition of MurI results in the inhibition of peptidoglycan biosynthesis at the d-glutamate addition stage (MurD). As a result, the inhibition of MurI will result in the depletion of MurD, MurE, and MurF products and the accumulation of UDP-N-acetyl muramic acid-alanine (MurD substrate). Ala, alanine; Glu, glutamate, Dap, diaminopimelic acid.
